Organism: Homo sapiens
Source: DisGeNet, disease

Members (3):
CCL2, PLAT, TNF

Category: Conus Medullaris Syndrome